p53-Dependent G1 DNA Damage Response

Organism: Homo sapiens
Source: Reactome R-HSA-69563; GO: DNA damage response, signal transduction by p53 class mediator (GO:0030330)

Most of the damage-induced modifications of p53 are dependent on the ATM kinase. The first link between ATM and p53 was predicted based on the earlier studies that showed that AT cells exhibit a reduced and delayed induction of p53 following exposure to IR (Kastan et al, 1992 and Khanna and Lavin, 1993).
Under normal conditions, p53 is a short-lived protein. The MDM2 protein, usually interacts with p53 (Haupt et al, 1997 and Kubbutat et al, 1997), and by virtue of its E3 ubiquitin ligase activity, shuttles p53 to the cytoplasm and mediates its degradation by the ubiquitin-proteasome machinery. Upon detection of DNA damage, the ATM kinase mediates the phosphorylation of the Mdm2 protein to block its interaction with p53. Also, phosphorylation of p53 at multiple loci, by the ATM kinase and by other kinases activated by the ATM kinase, stabilizes and activates the p53 protein.
The p53 protein activates the transcription of cyclin-dependent kinase inhibitor, p21. p21 inactivates the CyclinE:Cdk2 complexes, and prevent entry of the cell into S phase, leading to G1 arrest. Under severe conditions, the cell may undergo apoptosis.
Evidence (PubMed): 9153396, 9153395, 1423616, 8247533

Parent pathway: p53-Dependent G1/S DNA damage checkpoint
Child pathways:
- Stabilization of p53 (followed by: Transcriptional activation of p53 responsive genes)
- Transcriptional activation of p53 responsive genes

Steps, following the curated links (steps without a link are placed after those that make their inputs):

Step 1: Inactivation of Cyclin E:Cdk2 complexes by p27/p21
Inputs: p21,p27 + Cyclin E:Cdk2 complexes
Outputs: Cyclin E:CDK2:p21,p27
Takes place in: nucleoplasm
Enzyme or catalyst: p21,p27, cyclin-dependent protein serine/threonine kinase inhibitor activity
During G1, the activity of cyclin-dependent kinases (CDKs) is controlled by the CDK inhibitors (CKIs) CDKN1A (p21) and CDKN1B (p27), thereby preventing premature entry into S phase (see Guardavaccaro and Pagano, 2006). The efficient recognition and ubiquitination of p27 by the SCF (Skp2) complex requires the formation of a trimeric complex containing p27 and cyclin E/A:Cdk2.
Where:
  p21,p27 = any of CDKN1A, CDKN1B
  Cyclin E:Cdk2 complexes = complex of Cdk2, Cyclin E
  Cyclin E = any of CCNE2, CCNE1
  Cyclin E:CDK2:p21,p27 = complex of p21,p27, Cyclin E:Cdk2 complexes
Evidence (PubMed): 16262255, 10323868, 16600864, 8242751
Follows, from another pathway: PCBP4 modulates CDKN1A translation (in Transcriptional activation of cell cycle inhibitor p21); Translocation of Cyclin E:Cdk2 complex to the nucleus (in Cyclin E associated events during G1/S transition); Translocation of p21 to the nucleus (in Cyclin E associated events during G1/S transition); Translocation of p27 to the nucleoplasm (in Cyclin E associated events during G1/S transition); Dephosphorylation of Cyclin E:Cdk2 complexes by Cdc25A (in Cyclin E associated events during G1/S transition); Transcriptional activation of CDKN1A by TP53 is inhibited by EP400 (in DNA Damage/Telomere Stress Induced Senescence)
Leads on, in another pathway, to: Cyclin E/A:Cdk2-mediated phosphorylation of p27/p21 (in SCF(Skp2)-mediated degradation of p27/p21)

Step 2: Inactivation of Cyclin A:Cdk2 complexes by p27/p21
Inputs: p21,p27 + CCNA:CDK2
Outputs: Cyclin A:Cdk2:p21/p27 complex
Takes place in: nucleoplasm
Enzyme or catalyst: p21,p27, cyclin-dependent protein serine/threonine kinase inhibitor activity
During G1, the activity of cyclin-dependent kinases (CDKs) is controlled by the CDK inhibitors (CKIs) CDKN1A (p21) and CDKN1B (p27), thereby preventing premature entry into S phase (Guardavaccaro and Pagano, 2006).
Where:
  CCNA:CDK2 = complex of Cdk2, CCNA
  CCNA = any of CCNA1, CCNA2
  Cyclin A:Cdk2:p21/p27 complex = complex of p21,p27, CCNA:CDK2
Evidence (PubMed): 10323868, 8242751, 7624798
Follows, from another pathway: PCBP4 modulates CDKN1A translation (in Transcriptional activation of cell cycle inhibitor p21); Translocation of p21 to the nucleus (in Cyclin E associated events during G1/S transition); Translocation of p27 to the nucleoplasm (in Cyclin E associated events during G1/S transition); Translocation of Cyclin A:Cdk2 complexes to the nucleus (in Cyclin A:Cdk2-associated events at S phase entry); Transcriptional activation of CDKN1A by TP53 is inhibited by EP400 (in DNA Damage/Telomere Stress Induced Senescence)
Leads on, in another pathway, to: Cyclin E/A:Cdk2-mediated phosphorylation of p27/p21 (in SCF(Skp2)-mediated degradation of p27/p21); CDKN1A (p21) prevents association of Cyclin A:Cdk2 with Cdh1 (in Senescence-Associated Secretory Phenotype (SASP)); Cyclin A:Cdk2 mediated phosphorylation of p27/p21 (in Cyclin A:Cdk2-associated events at S phase entry)

Members (sub-pathways included) (53): ADRM1, ATM, CCNA1, CCNA2, CCNE1, CCNE2, CDK2, CDKN1A, CDKN1B, CDKN2A, CHEK2, COP1, MDM2, MDM4, PCBP4, PHF20, PSMA1, PSMA2, PSMA3, PSMA4, PSMA5, PSMA6, PSMA7, PSMB1, PSMB2, PSMB3, PSMB4, PSMB5, PSMB6, PSMB7, PSMC1, PSMC2, PSMC3, PSMC4, PSMC5, PSMC6, PSMD1, PSMD11, PSMD12, PSMD13, PSMD14, PSMD2, PSMD3, PSMD6, PSMD7, PSMD8, RPS27A, SEM1, TP53, UBA52, UBB, UBC, ZNF385A